EC 2.3.1.304: poly[(R)-3-hydroxyalkanoate] polymerase (BRENDA) (part 4 of 6)
Reaction: (3R)-3-hydroxyacyl-CoA + poly[(R)-3-hydroxyalkanoate]n = CoA + poly[(R)-3-hydroxyalkanoate]n+1

Protein in Ectothiorhodospira shaposhnikovii: phaC (Q9F5P8), phaE (Q9F5P9) (phaC (Q9F5P8), phaE (Q9F5P9): PHA synthase subunit PhaC and PhaC; phaE (Q9F5P9): PHA synthase subunit PhaE) [Zhang 2004]
Substrates and products in Ectothiorhodospira shaposhnikovii: (R)-3-hydroxybutyryl-CoA + [(R)-3-hydroxybutanoate]n -> [(R)-3-hydroxybutanoate](n+1) + CoA [Zhang 2004]; (R)-3-hydroxybutyryl-CoA + [3-hydroxybutanoate]n -> [(R)-3-hydroxybutanoate](n+1) + CoA [Zhang 2004]; (R)-3-hydroxypentanoyl-CoA + [(R)-3-hydroxypentanoate]n -> [(R)-3-hydroxypentanoate](n+1) [Zhang 2004]; 3-hydroxybutyryl-CoA + [3-hydroxybutanoate]n -> [3-hydroxybutanoate](n+1) + CoA [Zhang 2004]; 3-hydroxyvaleryl-CoA + [3-hydroxyvalerate]n -> [3-hydroxyvalerate](n+1) + CoA [Zhang 2004]; 4-hydroxybutyryl-CoA + [3-hydroxybutanoate]n -> [4-hydroxybutanoate](n+1) + CoA [Zhang 2004]
KM in Ectothiorhodospira shaposhnikovii: 0.03 mM for (R)-3-hydroxyvaleryl-CoA [Zhang 2004]; 0.065 mM for (R)-3-hydroxybutyryl-CoA [Zhang 2004]; 0.085 mM for 4-hydroxybutyryl-CoA [Zhang 2004]
kcat in Ectothiorhodospira shaposhnikovii: 122 s-1 for (R)-3-hydroxyvaleryl-CoA (based on the assumption that 2 PhaC and 2 PhaE subunits comprise one catalytic site) [Zhang 2004]; 297 s-1 for 4-hydroxybutyryl-CoA (based on the assumption that 2 PhaC and 2 PhaE subunits comprise one catalytic site) [Zhang 2004]; 320 s-1 for (R)-3-hydroxybutyryl-CoA (based on the assumption that 2 PhaC and 2 PhaE subunits comprise one catalytic site) [Zhang 2004]
Specific activity in Ectothiorhodospira shaposhnikovii: 27.6 µmol/min/mg [Zhang 2004]
Subunits in Ectothiorhodospira shaposhnikovii: dodecamer (6 * 41700 (PhaE) + 6 * 40600 (PhaC), two major complexes are identified in preparations of purified PHA synthase. The large complex appears to be composed of 12 PhaC subunits and 12 PhaE subunits (dodecamer). The small complex appears to be composed of 6 PhaC and 6 PhaE subunits (hexamer). In dilute aqueous solution, the synthase is predominantly composed of hexamer and has low activity accompanied with a significant lag period at the initial stage of reaction. The percentage of dodecameric complex increases with increasing salt concentration. The dodecameric complex has a greatly increased specific activity for the polymerization of (R)-3-hydroxybutyryl-CoA and a negligible lag period. The PHA synthase from Ectothiorhodospira shaposhnikoVii may catalyze a living polymerization and two PhaC and two PhaE subunits may comprise a single catalytic site in the synthase complex, SDS-PAGE) [Zhang 2004]; hexamer (3 * 41700 (PhaE) + 3 * 40600 (PhaC), two major complexes are identified in preparations of purified PHA synthase. The large complex appears to be composed of 12 PhaC subunits and 12 PhaE subunits (dodecamer). The small complex appears to be composed of 6 PhaC and 6 PhaE subunits (hexamer). In dilute aqueous solution, the synthase is predominantly composed of hexamer and has low activity accompanied with a significant lag period at the initial stage of reaction. The percentage of dodecameric complex increases with increasing salt concentration. The dodecameric complex has a greatly increased specific activity for the polymerization of (R)-3-hydroxybutyryl-CoA and a negligible lag period. The PHA synthase from Ectothiorhodospira shaposhnikoVii may catalyze a living polymerization and two PhaC and two PhaE subunits may comprise a single catalytic site in the synthase complex, SDS-PAGE) [Zhang 2004]
Molecular weight in Ectothiorhodospira shaposhnikovii: 40600 Da (3 * 41700 (PhaE) + 3 * 40600 (PhaC), two major complexes are identified in preparations of purified PHA synthase. The large complex appears to be composed of 12 PhaC subunits and 12 PhaE subunits (dodecamer). The small complex appears to be composed of 6 PhaC and 6 PhaE subunits (hexamer). In dilute aqueous solution, the synthase is predominantly composed of hexamer and has low activity accompanied with a significant lag period at the initial stage of reaction. The percentage of dodecameric complex increases with increasing salt concentration. The dodecameric complex has a greatly increased specific activity for the polymerization of (R)-3-hydroxybutyryl-CoA and a negligible lag period. The PHA synthase from Ectothiorhodospira shaposhnikoVii may catalyze a living polymerization and two PhaC and two PhaE subunits may comprise a single catalytic site in the synthase complex, SDS-PAGE) [Zhang 2004]; 40600 Da (6 * 41700 (PhaE) + 6 * 40600 (PhaC), two major complexes are identified in preparations of purified PHA synthase. The large complex appears to be composed of 12 PhaC subunits and 12 PhaE subunits (dodecamer). The small complex appears to be composed of 6 PhaC and 6 PhaE subunits (hexamer). In dilute aqueous solution, the synthase is predominantly composed of hexamer and has low activity accompanied with a significant lag period at the initial stage of reaction. The percentage of dodecameric complex increases with increasing salt concentration. The dodecameric complex has a greatly increased specific activity for the polymerization of (R)-3-hydroxybutyryl-CoA and a negligible lag period. The PHA synthase from Ectothiorhodospira shaposhnikoVii may catalyze a living polymerization and two PhaC and two PhaE subunits may comprise a single catalytic site in the synthase complex, SDS-PAGE) [Zhang 2004]; 41700 Da (3 * 41700 (PhaE) + 3 * 40600 (PhaC), two major complexes are identified in preparations of purified PHA synthase. The large complex appears to be composed of 12 PhaC subunits and 12 PhaE subunits (dodecamer). The small complex appears to be composed of 6 PhaC and 6 PhaE subunits (hexamer). In dilute aqueous solution, the synthase is predominantly composed of hexamer and has low activity accompanied with a significant lag period at the initial stage of reaction. The percentage of dodecameric complex increases with increasing salt concentration. The dodecameric complex has a greatly increased specific activity for the polymerization of (R)-3-hydroxybutyryl-CoA and a negligible lag period. The PHA synthase from Ectothiorhodospira shaposhnikoVii may catalyze a living polymerization and two PhaC and two PhaE subunits may comprise a single catalytic site in the synthase complex, SDS-PAGE) [Zhang 2004]
Molecular weight in Ectothiorhodospira shaposhnikovii: 41700 Da (6 * 41700 (PhaE) + 6 * 40600 (PhaC), two major complexes are identified in preparations of purified PHA synthase. The large complex appears to be composed of 12 PhaC subunits and 12 PhaE subunits (dodecamer). The small complex appears to be composed of 6 PhaC and 6 PhaE subunits (hexamer). In dilute aqueous solution, the synthase is predominantly composed of hexamer and has low activity accompanied with a significant lag period at the initial stage of reaction. The percentage of dodecameric complex increases with increasing salt concentration. The dodecameric complex has a greatly increased specific activity for the polymerization of (R)-3-hydroxybutyryl-CoA and a negligible lag period. The PHA synthase from Ectothiorhodospira shaposhnikoVii may catalyze a living polymerization and two PhaC and two PhaE subunits may comprise a single catalytic site in the synthase complex, SDS-PAGE) [Zhang 2004]
Cloning in Ectothiorhodospira shaposhnikovii: PHA synthase genes (phaC and phaE) are cloned by screening a genomic library for PHA accumulation in Escherichia coli cells [Zhang 2004]
Purification in Ectothiorhodospira shaposhnikovii: recombinantly expressed in Escherichia coli [Zhang 2004]
Names used in Ectothiorhodospira shaposhnikovii: type III PHA synthase [Zhang 2004]

Protein in uncultured bacterium: A0A0F6WBG5 (uncultured bacterium from limestone soil) [Tai 2015]; isolated from mangrove soil collected in the mangrove forest at Balik Pulau, Penang, Malaysia; uncultured bacterium from Balik Pulau (Penang, Malaysia) mangrove soil [Foong 2018]
Natural substrates and products in uncultured bacterium: (3R)-3-hydroxyacyl-CoA + poly[(R)-3-hydroxyalkanoate]n -> CoA + poly[(R)-3-hydroxyalkanoate]n+1 [Foong 2018]; recombinant enzyme, expressed in phaC-deficient Cupriavidus necator, is able to accumulate PHA homopolymers and copolymers including poly(3-hydroxybutyrate) [P(3HB)], poly(3-hydroxybutyrate-co-3-hydroxyvalerate) [P(3HB-co-3HV)], poly(3-hydroxybutyrate-co-5-hydroxyvalerate) [P(3HB-co-5HV)], poly(3-hydroxybutyrate-co-4-hydroxybutyrate) [P(3HB-co-4HB)], poly(3-hydroxybutyrate-co-3-hydroxy-4-methylvalerate) [P(3HB-co-3H4MV)], and poly(3-hydroxybutyrate-co-3-hydroxyhexanoate) [P(3HB-co-3HHx)], when suitable precursors are provided [Foong 2018]
Substrates and products in uncultured bacterium: (3R)-3-hydroxybutyryl-CoA + poly[(R)-3-hydroxy-4-methylvalerate] -> CoA + poly[(R)-3-hydroxybutyrate-co-3-hydroxy-4-methylvalerate] [Foong 2018]; (3R)-3-hydroxybutyryl-CoA + poly[(R)-3-hydroxyhexanoate] -> CoA + poly[(R)-3-hydroxybutyrate-co-3-hydroxyhexanoate] [Foong 2018]; (3R)-3-hydroxybutyryl-CoA + poly[(R)-3-hydroxyvalerate] -> CoA + poly[(R)-3-hydroxybutyrate-co-3-hydroxyvalerate] [Foong 2018]; (3R)-3-hydroxybutyryl-CoA + poly[4-hydroxybutyrate] -> CoA + poly[(R)-3-hydroxybutyrate-co-4-hydroxybutyrate] [Foong 2018]; (3R)-3-hydroxybutyryl-CoA + poly[5-hydroxyvalerate] -> CoA + poly[(R)-3-hydroxybutyrate-co-5-hydroxyvalerate] [Foong 2018]; the polyhydroxyalkanoate (PHA) synthase (PhaC) from a mangrove soil metagenome possesses a very wide substrate specificity. The enzyme shows the ability to incorporate six types of PHA monomers, 3-hydroxybutyrate (3HB), 3-hydroxyvalerate (3HV), 4-hydroxybutyrate (4HB), 3-hydroxy-4-methylvalerate (3H4MV), 5-hydroxyvalerate (5HV) and 3-hydroxyhexanoate (3HHx) in the presence of suitable precursors [Foong 2018]
Function in uncultured bacterium: physiological function (gene expression in a Cupriavidus necator polyhydroxyalkanoate-negative mutant results in the accumulation of significant amount of polyhydroxyalkanoate) [Tai 2015]; physiological function (PhaC can polymerize high molecular weight hydrophobic PHA chains in the hydrophilic environment of the cell cytoplasm) [Foong 2018]
Localisation in uncultured bacterium: cytoplasm [Foong 2018]
Variants in uncultured bacterium: recombinant phaC-deficient Cupriavidus necator expressing the enzyme is able to accumulate PHA homopolymers and copolymers including poly(3-hydroxybutyrate) [P(3HB)], poly(3-hydroxybutyrate-co-3-hydroxyvalerate) [P(3HB-co-3HV)], poly(3-hydroxybutyrate-co-5-hydroxyvalerate) [P(3HB-co-5HV)], poly(3-hydroxybutyrate-co-4-hydroxybutyrate) [P(3HB-co-4HB)], poly(3-hydroxybutyrate-co-3-hydroxy-4-methylvalerate) [P(3HB-co-3H4MV)], and poly(3-hydroxybutyrate-co-3-hydroxyhexanoate) [P(3HB-co-3HHx)], when suitable precursors are provided [Foong 2018]
Temperature optimum in uncultured bacterium: 30 °C (in vivo assay at) [Foong 2018]
Cloning in uncultured bacterium: BP-M-CPF4, DNA and amino acid sequence determination and analysis, functional assessment by in vivo PHA biosynthesis in a PHA-negative mutant, recombinant expression in the PHA-negative mutant of Cupriavidus necator under control of phaC1 promoter from Cupriavidus necator, subcloning in Escherichia coli [Foong 2018]; expressed in Cupriavidus necator strain PHB-4 [Foong 2018]
Application in uncultured bacterium: synthesis (a Cupriavidus necator polyhydroxyalkanoate-negative transformant harboring the polyhydroxyalkanoate synthase gene from bacterium SC8 is able to accumulate 55 weight% of polyhydroxyalkanoate of the cell dry weight when crude palm kernel oil is used as the carbon source. It produces 14 weight% of polyhydroxyalkanoate when 10 g per l of fructose is used) [Tai 2015]; synthesis (the PHA synthase is suitable for the biosynthesis of PHAs that can be used in various biomedical applications due to its ability to incorporate the lipase-degradable monomer sequences of 4-hydroxybutyrate (4HB) and 5-hydroxyvalerate (5HV)) [Foong 2018]
Names used in uncultured bacterium: BP-M-CPF4 [Foong 2018]; PHA synthase [Foong 2018]; PhaC [Foong 2018]; polyhydroxyalkanoate synthase [Foong 2018]

Protein in Bacillus cereus: D2Z0B8 (isolated as a PHA producer from the polluted soil in Kitakyushu City, Japan) [Tomizawa 2011]; D2Z0B8, D2Z0B6 (D2Z0B8 i.e. subunit PhaC, D2Z0B6 i.e. subunit PhaR) [Hyakutake 2014, Hyakutake 2015]; D2Z0B8 [Miyahara 2019]
Natural substrates and products in Bacillus cereus: 3-hydroxybutyryl-CoA + [(R)-3-hydroxybutanoate]n -> [(R)-3-hydroxybutanoate]n+1 + CoA (PhaRCBm synthesizes (R)-3-hydroxybutanoate, P(3HB), with a low-molecular-weight, Mn = 20000) [Tomizawa 2011]; the PhaC from BAcillus cereus also shows a polyhydroxybutanoate hydrolyzing activity, time-dependent change in inverse of degree of polymerization during intracellular P(3HB) degradation at a culture temperature of 37°C, overview [Tomizawa 2011]
Substrates and products in Bacillus cereus: 3-hydroxybutyryl-CoA + [(R)-3-hydroxybutanoate]n -> [(R)-3-hydroxybutanoate]n+1 + CoA [Tomizawa 2011]; (R)-3-hydroxybutyryl-CoA + [(R)-3-hydroxybutanoate]n -> [(R)-3-hydroxybutanoate](n+1) + CoA [Hyakutake 2014]; enzyme shows alcoholytic cleavage of PHA chains induced by endogenous ethanol [Hyakutake 2014]; enzyme shows both PHA polymerization and alcoholysis activities. For alcoholysis, PhaRC utilizes various alcohols other than ethanol for alcoholysis, leading to the PHA carboxy terminus modified with thiol, alkynyl, hydroxy, and benzyl groups [Hyakutake 2015]
Function in Bacillus cereus: physiological function (recombinant Escherichia coli expressing PHA synthase from Bacillus cereus shows a reduction of the molecular weight of PHA produced during the stationary phase of growth. Its carboxy end structure is capped by ethanol, as the result of alcoholytic cleavage of PHA chains by PhaRC induced by endogenous ethanol. This scission reaction is also induced by exogenous ethanol in both in vivo and in vitro assays. In addition, PhaRC has alcoholysis activity for PHA chains synthesized by other synthases) [Hyakutake 2014]
Variants in Bacillus cereus: construction of enzyme hybrids of PhaC from Bacillus megaterium and Bacillus cereus, i.e. PhaRBmCYB4 and PhaRYB4CBm. The molecular weight of P(3HB) synthesized by PhaRCYB4 decreased with increasing culture time and temperature, time-dependent behavior is observed for hybrid synthase PhaRBmCYB4, but not for PhaRYB4CBm, thus the molecular weight change is caused by the PhaCYB4 subunit [Tomizawa 2011]; establishment of Escherichia coli as a microbial secretion platform for 3-hydroxybutyrate oligomer and its end-capped forms using chain transfer reaction-mediated polyhydroxyalkanoate synthases, overview [Miyahara 2019]
Temperature optimum in Bacillus cereus: 30 °C (in vivo assay at) [Miyahara 2019]
Cloning in Bacillus cereus: expression of PhaRCYB4, and as hybrid enzyme PhaRYB4CBm with Bacillus megaterium NBRC15308, PhaRCBm in Escherichia coli JM109 [Tomizawa 2011]; expression in Escherichia coli [Hyakutake 2014, Hyakutake 2015]; gene phaC, recombinant expression in Escherichia coli strain BW25113 and in its mutant variant BW25113 DELTAadhE, a alcohol dehydrogenase-deficient mutant strain. The heterologous expression of Bacillus cereus Pha synthase leads to a moderate secretory production of 3-hydroxybutyrate and a large amount of 3-hydroxybutyrate oligomers in relation to 3-hydroxybutyrate monomers in the wild-type and mutant BW25113 strains. 3HBOs are secreted by the recombinant BW25113 and BW25113 DELTAadhE strains [Miyahara 2019]
Application in Bacillus cereus: synthesis (enzyme shows both polyhydroxyalkanoate polymerization and alcoholysis activities, unsing various alcohols other than ethanol for alcoholysis.. Through the use of bifunctional compounds for alcoholysis, the polyhydroxyalkanoate carboxy terminus can be modified with thiol, alkynyl, hydroxy, and benzyl groups, resulting in the functionalization of the polyhydroxyalkanoate carboxy terminus) [Hyakutake 2015]
Names used in Bacillus cereus: class IV PHA synthase [Tomizawa 2011]; PhaRCYB4 [Tomizawa 2011]; PHA synthase [Miyahara 2019]; polyhydroxyalkanoate synthase [Miyahara 2019]

Protein in Pseudomonas stutzeri: phaC2 (Q848R9) (gene PhaC2) [Mezzolla 2018]; studied in [Shen 2011, Qin 2007]
Natural substrates and products in Pseudomonas stutzeri: Class II PhaC synthesize mcl-PHAs based on the alkane (C6 to C14) precursors [Mezzolla 2018]
Substrates and products in Pseudomonas stutzeri: (3R)-3-hydroxybutyryl-CoA + poly[(R)-3-hydroxybutyrate]n -> CoA + poly[(R)-3-hydroxybutyrate]n+1 [Shen 2011, Qin 2007]; (3R)-3-hydroxyhexanoyl-CoA + poly[(R)-3-hydroxyhexanoate]n -> CoA + poly[(R)-3-hydroxyhexanoate]n+1 [Qin 2007]
Function in Pseudomonas stutzeri: evolution (PhaC synthases are grouped into four classes based on substrate specificity, and the preference in forming short-chain-length (scl) or medium-chain-length (mcl) polymers: Class I, Class III and Class IV produce principally scl-PHAs, while Class II PhaC synthesize mcl-PHAs. Class II PhaC synthases are widely distributed in bacteria. Class II PhaCPhaC enzymes differ from PhaCCn, as prototype of Class I PHA synthases, by about 28 amino acids, reaching the C-terminal (1-559) with a sequence shorter by about 30 amino acids. The catalytic triad has been renumbered as Cys296, Asp452, His453 and His480 in Pseudomonas spp., prototype for Class II PHA synthases. Tyr412 in PhaCCs, and Tyr446 in the 6-helix in PhaCCn, are residues conserved in Class I, III and IV PHA synthases, while Phe occupies this position in Class II synthases) [Mezzolla 2018]; the region Leu402-Asn415 forming the alpha4-helix in PhaCCn-CAT is conserved among Class I and II PHA synthases, whereas the corresponding segment, Leu369-Lys382 of PhaCCs-CAT, displays a disordered structure. Catalytic mechanism, overview [Mezzolla 2018]; physiological function (Class II PhaC synthesize mcl-PHAs based on the alkane (C6 to C14) precursors, Class II PhaC enzymes synthesize mcl-polymers depending on 3-hydroxyhexanoate (3HH), 3-hydroxyheptanoate (3HHp), 3-hydroxyoctanoate (3HO), 3-hydroxydecanoate (3HD), 3-hydroxyundecanoate (3HUD), 3-hydroxydodecanoate (3HDD) (C6 to C12), and availability of the corresponding CoA thioester substrates, originating from three different metabolic pathways. In Pseudomonas spp., there are two PhaC genes, of which PhaC1 is the active enzyme under physiological conditions) [Mezzolla 2018]
Variants in Pseudomonas stutzeri: S326T/Q482K (the mutations increase the enzyme substrate specificity toward 3-hydroxybutyrate enhance synthase activity for more PHA production) [Shen 2011]
Subunits in Pseudomonas stutzeri: Classes I and II PHA synthases are formed by a single protein (PhaC), of about 60 kDa [Mezzolla 2018]
Cloning in Pseudomonas stutzeri: expressed in Ralstonia eutropha PHB-4 [Shen 2011]; expressed in polyhydroxyalkanoate synthase negative Aeromonas hydrophila mutant CQ4 [Qin 2007]
Names used in Pseudomonas stutzeri: Class II PHA polymerizing enzyme [Mezzolla 2018]; class II PHA synthase [Mezzolla 2018]; Class II PhaC [Mezzolla 2018]; PhaC type II [Mezzolla 2018]; PHA synthase [Shen 2011, Qin 2007]; PhaC2Ps [Shen 2011]; polyhydroxyalkanoate synthase [Shen 2011]; PhaC2 [Qin 2007]

Protein in Hydrogenophilus thermoluteolus: A0A2Z6DVS4, A0A2Z6DWT1 [Nguyen 2019]
Function in Hydrogenophilus thermoluteolus: metabolism (Hydrogenophilus thermoluteolus strain TH-1 is a thermophilic hydrogen-oxidizing microorganism that has the highest growth rate among autotrophs. Genomic analysis reveals that this strain comprises the complete gene set for poly-beta-hydroxybutyrate (PHB) synthesis, i.e. three copies of acetyl-CoA acetyltransferase and polyhydroxyalkanoate synthase and one copy of acetoacetyl-CoA reductase and 3-hydroxyacyl-CoA dehydrogenase/3-hydroxybutyryl-CoA epimerase. PHB accumulation is induced by nitrogen limitation under autotrophic as well as heterotrophic conditions. This strain accumulates up to 430.4 mg LL1 PHB during a 3-h incubation under nitrogen-limited heterotrophic conditions. The highest PHB accumulation rates under autotrophic and heterotrophic conditions are 38.6% (w/w) of the dry cells after a 6-h induction and 53.8% after 3 h, respectively. Although PHB granules start to accumulate after 15 min of nitrogen limitation under heterotrophic conditions, a drastic decrease of PHB is observed after 9 h of induction. Among these synthetic genes, polyhydroxyalkanoate synthase (phbC) is the key enzyme for the polymerization) [Nguyen 2019]; metabolism (Hydrogenophilus thermoluteolus strain TH-1 is a thermophilic hydrogen-oxidizing microorganism that has the highest growth rate among autotrophs. Genomic analysis reveals that this strain comprises the complete gene set for poly-beta-hydroxybutyrate (PHB) synthesis, i.e. three copies of acetyl-CoA acetyltransferase and polyhydroxyalkanoate synthase and one copy of acetoacetyl-CoA reductase and 3-hydroxyacyl-CoA dehydrogenase/3-hydroxybutyryl-CoA epimerase. PHB accumulation is induced by nitrogen limitation under autotrophic as well as heterotrophic conditions. This strain accumulates up to 430.4 mg LL1 PHB during a 3-h incubation under nitrogen-limited heterotrophic conditions. The highest PHB accumulation rates under autotrophic and heterotrophic conditions are 38.6% w/w of the dry cells after a 6-h induction and 53.8% after 3 h, respectively. Although PHB granules start to accumulate after 15 min of nitrogen limitation under heterotrophic conditions, a drastic decrease of PHB is observed after 9 h of induction. Among these synthetic genes, polyhydroxyalkanoate synthase (phbC) is the key enzyme for the polymerization) [Nguyen 2019]; physiological function (poly-beta-hydroxybutyrate accumulation in the moderately thermophilic hydrogen-oxidizing bacterium Hydrogenophilus thermoluteolus TH-1 by induction of the poly-beta-hydroxybutyrate (PHB) synthesis pathway enzymes, including the PHB synthase. Among these synthetic genes, polyhydroxyalkanoate synthase (phbC) is the key enzyme for the polymerization) [Nguyen 2019]
Expression in Hydrogenophilus thermoluteolus: up-regulated (poly-beta-hydroxybutyrate (PHB) accumulation is induced by nitrogen limitation under autotrophic as well as heterotrophic conditions) [Nguyen 2019]
Source tissue in Hydrogenophilus thermoluteolus: two-phase culture of strain TH-1 for PHB production under autotrophic and heterotrophic condition, overview [Nguyen 2019]
Cloning in Hydrogenophilus thermoluteolus: gene phaC, sequence comparisons, phylogenetic analysis [Nguyen 2019]
Names used in Hydrogenophilus thermoluteolus: Class I poly(R)-hydroxyalkanoic acid synthase (UniProt) [Nguyen 2019]; class I polyhydroxyalkanoate synthase [Nguyen 2019]; HPTL0263 (locus name) [Nguyen 2019]; HPTL0635 (locus name) [Nguyen 2019]; HPTL1376 (locus name) [Nguyen 2019]; PHB synthase [Nguyen 2019]; PhbC [Nguyen 2019]; poly-beta-hydroxybutyrate synthase (UniProt) [Nguyen 2019]; polyhydroxyalkanoate synthase [Nguyen 2019]; TH-1_PHB synthase_HPTL_0263 [Nguyen 2019]; TH-1_PHB synthase_HPTL_0635 [Nguyen 2019]; TH-1_PHB synthase_HPTL_1376 [Nguyen 2019]

Protein in Halopiger aswanensis: studied in [Hezayen 2002]
Substrates and products in Halopiger aswanensis: (R)-3-hydroxybutyryl-CoA + [(R)-3-hydroxybutanoate]n -> [(R)-3-hydroxybutanoate](n+1) + CoA (PHB synthase exhibits positive cooperativity) [Hezayen 2002]; 3-hydroxyvaleryl-CoA, 4-hydroxybutyryl-CoA, and 3-hydroxydecanoyl-CoA are not accepted as substrates [Hezayen 2002]
Metals and ions in Halopiger aswanensis: Mg2+ (addition of Mg2+ shows the strongest activation effect. However, high enzyme activity without Mg2+ ions is observed, when other ions are present, suggesting that Mg2+ ions do not serve as cofactors) [Hezayen 2002]; in the absence of salts the granule-bound PHB synthase still exhibits about 40% of the maximum activity. Enzyme activity is strongly enhanced by slightly increasing the ionic strength independent of the salt [Hezayen 2002]
Inhibitors (-) in Halopiger aswanensis: CoA [Hezayen 2002]
IC50 in Halopiger aswanensis: 0.16 mM for CoA [Hezayen 2002]
KM in Halopiger aswanensis: 0.056 mM for (R)-3-hydroxybutyryl-CoA [Hezayen 2002]
Localisation in Halopiger aswanensis: poly(3-hydroxybutyrate) granule (PHB synthase can not be released from the PHB granules, indicating a covalent attachment to the PHB core) [Hezayen 2002]
Subunits in Halopiger aswanensis: x * 80000, SDS-PAGE [Hezayen 2002]
Molecular weight in Halopiger aswanensis: 80000 Da (x * 80000, SDS-PAGE) [Hezayen 2002]
pH optimum in Halopiger aswanensis: 7.5 [Hezayen 2002]
pH range in Halopiger aswanensis: 6.5-8.5 (pH 6.5: about 30% of maximal activity, pH 8.5: about 85% of maximal activity) [Hezayen 2002]
Temperature optimum in Halopiger aswanensis: 30-60 °C [Hezayen 2002]
Temperature range in Halopiger aswanensis: 20-70 °C (20°C: about 50% of maximal activity, 70°C: about 50% of maximal activity) [Hezayen 2002]
Thermal stability in Halopiger aswanensis: 60 °C (stable up to) [Hezayen 2002]
Names used in Halopiger aswanensis: PHB synthase [Hezayen 2002]; polyhydroxybutyrate synthase [Hezayen 2002]

Protein in Pseudomonas sp. UMAB-08: isolated from Antarctica [Tan 2020a]
Natural substrates and products in Pseudomonas sp. UMAB-08: (R)-3-hydroxybutanoyl-CoA + [(R)-3-hydroxybutanoate]n -> [(R)-3-hydroxybutanoate](n+1) + CoA [Tan 2020a]
Function in Pseudomonas sp. UMAB-08: evolution (Pseudomonas isolates are found to carry PHA synthase genes which fall into two different PHA gene clusters, namely Class I and Class II, which are involved in the biosynthesis of short-chain-length-PHA (SCL-PHA) and medium-chain-length-PHA (MCL-PHA), respectively) [Tan 2020a]; physiological function (Class I PHA synthases are involved in the biosynthesis of short-chain-length-polyhydroxyalkanoates (SCL-PHA)) [Tan 2020a]; physiological function (Class II PHA synthases are involved in the biosynthesis of medium-chain-length-polyhydroxyalkanoates (MCL-PHA). Pseudomonas sp. UMAB-08 PHA gene cluster is very well conserved among the MCL-PHA producers) [Tan 2020a]
Localisation in Pseudomonas sp. UMAB-08: cytoplasm [Tan 2020a]
pH optimum in Pseudomonas sp. UMAB-08: 7.8 (assay at) [Tan 2020a]
Temperature optimum in Pseudomonas sp. UMAB-08: 20 °C (assay at) [Tan 2020a]
Cloning in Pseudomonas sp. UMAB-08: cloning from the PHAC cluster, DNA and amino acid sequence determination and analysis, phylogenetic analysis, genotyping [Tan 2020a]
Names used in Pseudomonas sp. UMAB-08: class I PHA synthase [Tan 2020a]; Class I PhaC [Tan 2020a]; class II PHA synthase [Tan 2020a]; PHA synthase [Tan 2020a]; PhaC [Tan 2020a]; polyhydroxyalkanoate (PHA) synthase [Tan 2020a]; polyhydroxyalkanoate synthase [Tan 2020a]

Protein in Pseudomonas sp. UMAB-40: isolated from Antarctica [Tan 2020a]
Natural substrates and products in Pseudomonas sp. UMAB-40: (R)-3-hydroxybutanoyl-CoA + [(R)-3-hydroxybutanoate]n -> [(R)-3-hydroxybutanoate](n+1) + CoA [Tan 2020a]
Function in Pseudomonas sp. UMAB-40: evolution (Pseudomonas isolates are found to carry PHA synthase genes which fall into two different PHA gene clusters, namely Class I and Class II, which are involved in the biosynthesis of short-chain-length-PHA (SCL-PHA) and medium-chain-length-PHA (MCL-PHA), respectively) [Tan 2020a]; physiological function (Class I PHA synthases are involved in the biosynthesis of short-chain-length-polyhydroxyalkanoates (SCL-PHA). The ability of UMAB-40 to produce SCL-MCL-PHA copolymers is likely due to the presence of both Class I and II PHA synthases in its genome) [Tan 2020a]; physiological function (Class II PHA synthases are involved in the biosynthesis of medium-chain-length-polyhydroxyalkanoates (MCL-PHA). Pseudomonas sp. UMAB-08 PHA gene cluster is very well conserved among the MCL-PHA producers. Although UMAB-40 does not produce any homopolymer (PHA having only one type of monomeric unit), small peaks of the C4 position [3-hydroxybutyrate (3HB) monomer] in addition to larger peaks at C6 to C14 are detected. The ability of UMAB-40 to produce SCL-MCL-PHA copolymers is likely due to the presence of both Class I and II PHA synthases in its genome) [Tan 2020a]
Localisation in Pseudomonas sp. UMAB-40: cytoplasm [Tan 2020a]
pH optimum in Pseudomonas sp. UMAB-40: 7.8 (assay at) [Tan 2020a]
Temperature optimum in Pseudomonas sp. UMAB-40: 20 °C (assay at) [Tan 2020a]
Cloning in Pseudomonas sp. UMAB-40: cloning from the PHAC cluster, DNA and amino acid sequence determination and analysis, phylogenetic analysis, genotyping [Tan 2020a]
Names used in Pseudomonas sp. UMAB-40: class I PHA synthase [Tan 2020a]; Class I PhaC [Tan 2020a]; class II PHA synthase [Tan 2020a]; PHA synthase [Tan 2020a]; PhaC [Tan 2020a]; polyhydroxyalkanoate (PHA) synthase [Tan 2020a]; polyhydroxyalkanoate synthase [Tan 2020a]

References:
[Hezayen 2002] Hezayen, F.F.; Steinbuchel, A.; Rehm, B.H. Biochemical and enzymological properties of the polyhydroxybutyrate synthase from the extremely halophilic archaeon strain 56 (2002), Arch. Biochem. Biophys., 403, 284-291.
[Zhang 2004] Zhang, S.; Kolvek, S.; Goodwin, S.; Lenz, R.W. Poly(hydroxyalkanoic acid) biosynthesis in Ectothiorhodospira shaposhnikovii: characterization and reactivity of a type III PHA synthase (2004), Biomacromolecules, 5, 40-48.
[Tomizawa 2011] Tomizawa, S.; Hyakutake, M.; Saito, Y.; Agus, J.; Mizuno, K.; Abe, H.; Tsuge, T. Molecular weight change of polyhydroxyalkanoate (PHA) caused by the PhaC subunit of PHA synthase from Bacillus cereus YB-4 in recombinant Escherichia coli (2011), Biomacromolecules, 12, 2660-2666.
[Hyakutake 2014] Hyakutake, M.; Tomizawa, S.; Mizuno, K.; Abe, H.; Tsuge, T. Alcoholytic cleavage of polyhydroxyalkanoate chains by class IV synthases induced by endogenous and exogenous ethanol (2014), Appl. Environ. Microbiol., 80, 1421-1429.
[Tai 2015] Tai, Y.T.; Foong, C.P.; Najimudin, N.; Sudesh, K. Discovery of a new polyhydroxyalkanoate synthase from limestone soil through metagenomic approach (2015), J. Biosci. Bioeng., 121, 355-364.
[Hyakutake 2015] Hyakutake, M.; Tomizawa, S.; Sugahara, I.; Murata, E.; Mizuno, K.; Abe, H.; Tsuge, T. Carboxy-terminal modification of polyhydroxyalkanoate (PHA) via alcoholysis reaction catalyzed by class IV PHA synthase (2015), Polym. Degrad. Stab., 117, 90-96.
[Miyahara 2019] Miyahara, Y.; Hiroe, A.; Tsuge, T.; Taguchi, S. Microbial secretion platform for 3-hydroxybutyrate oligomer and its end-capped forms using chain transfer reaction-mediated polyhydroxyalkanoate synthases (2019), Biotechnol. J., 14, e1900201 .
[Nguyen 2019] Nguyen, T.H.; Ishizuna, F.; Sato, Y.; Arai, H.; Ishii, M. Physiological characterization of poly-beta-hydroxybutyrate accumulation in the moderately thermophilic hydrogen-oxidizing bacterium Hydrogenophilus thermoluteolus TH-1 (2019), J. Biosci. Bioeng., 127, 686-689 .
[Tan 2020a] Tan, I.K.P.; Foong, C.P.; Tan, H.T.; Lim, H.; Zain, N.A.; Tan, Y.C.; Hoh, C.C.; Sudesh, K. Polyhydroxyalkanoate (PHA) synthase genes and PHA-associated gene clusters in Pseudomonas spp. and Janthinobacterium spp. isolated from Antarctica (2020), J. Biotechnol., 313, 18-28 .
[Foong 2018] Foong, C.; Lakshmanan, M.; Abe, H.; Taylor, T.; Foong, S.; Sudesh, K. A novel and wide substrate specific polyhydroxyalkanoate (PHA) synthase from unculturable bacteria found in mangrove soil (2018), J. Polym. Res., 25, 23 .
[Mezzolla 2018] Mezzolla, V.; D'Urso, O.; Poltronieri, P. Role of PhaC type I and type II enzymes during PHA biosynthesis (2018), Polymers (Basel), 10, 910 .
[Shen 2011] Shen, X.W.; Shi, Z.Y.; Song, G.; Li, Z.J.; Chen, G.Q. Engineering of polyhydroxyalkanoate (PHA) synthase PhaC2Ps of Pseudomonas stutzeri via site-specific mutation for efficient production of PHA copolymers (2011), Appl. Microbiol. Biotechnol., 91, 655-665 .
[Qin 2007] Qin, L.; Gao, X.; Liu, Q.; Wu, Q.; Chen, G. Biosynthesis of polyhydroxyalkanoate copolyesters by Aeromonas hydrophila mutant expressing a low-substrate-specificity PHA synthase PhaC2Ps (2007), Biochem. Eng. J., 37, 144-150 .